1-octadecanoyl-2-(9Z-octadecenoyl)-sn-glycero-3-phospho-(1'-sn-glycerol) + N-(acetyl)-sphing-4-enine = 2-(9Z-octadecenoyl)-sn-glycero-3-phospho-(1'-sn-glycerol) + 1-octadecanoyl-N-(acetyl)-sphing-4-enine
Rhea reaction RHEA:57144

Left side:
- 1-octadecanoyl-2-(9Z-octadecenoyl)-sn-glycero-3-phospho-(1'-sn-glycerol) [1-octadecanoyl-2-(9Z-octadecenoyl)-sn-glycero-3-phospho-(1'-sn-glycerol)(1−)]: CHEBI:72845; formula C42H80O10P, charge -1; SMILES CCCCCCCC/C=C\CCCCCCCC(=O)O[C@H](COC(=O)CCCCCCCCCCCCCCCCC)COP(=O)([O-])OC[C@@H](O)CO
- N-(acetyl)-sphing-4-enine [N-acetylsphingosine]: CHEBI:46979; formula C20H39NO3, charge 0; SMILES CCCCCCCCCCCCC/C=C/[C@@H](O)[C@H](CO)NC(C)=O
Right side:
- 2-(9Z-octadecenoyl)-sn-glycero-3-phospho-(1'-sn-glycerol) [2-oleoyl-sn-glycero-3-phospho-(1'-sn-glycerol)]: CHEBI:141490; formula C24H46O9P, charge -1; SMILES CCCCCCCC/C=C\CCCCCCCC(=O)O[C@H](CO)COP(=O)([O-])OC[C@@H](O)CO
- 1-octadecanoyl-N-(acetyl)-sphing-4-enine [1-O-stearoyl-N-acetylsphingosine]: CHEBI:76074; formula C38H73NO4, charge 0; SMILES CCCCCCCCCCCCC/C=C/[C@@H](O)[C@H](COC(=O)CCCCCCCCCCCCCCCCC)NC(C)=O
Reaction SMILES (left to right): CCCCCCCC/C=C\CCCCCCCC(=O)O[C@H](COC(=O)CCCCCCCCCCCCCCCCC)COP(=O)([O-])OC[C@@H](O)CO.CCCCCCCCCCCCC/C=C/[C@@H](O)[C@H](CO)NC(C)=O>>CCCCCCCC/C=C\CCCCCCCC(=O)O[C@H](CO)COP(=O)([O-])OC[C@@H](O)CO.CCCCCCCCCCCCC/C=C/[C@@H](O)[C@H](COC(=O)CCCCCCCCCCCCCCCCC)NC(C)=O
Status: approved, chemically balanced.
Specific form of: a 1,2-diacyl-sn-glycero-3-phospho-(1'-sn-glycerol) + N-(acetyl)-sphing-4-enine = 2-acyl-sn-glycero-3-phospho-(1'-sn-glycerol) + 1-O-acyl-N-(acetyl)-sphing-4-enine (RHEA:78359)

Enzymes curated in Swiss-Prot (5 proteins, 5 organisms):
- Homo sapiens (Human): PLA2G15, Lysosomal phospholipase A and acyltransferase (Q8NCC3; physiological direction left-to-right; experimental; PMID:29724779)
- Bos taurus (Bovine): PLA2G15, Lysosomal phospholipase A and acyltransferase (Q8WMP9; physiological direction left-to-right; by similarity)
- Canis lupus familiaris (Dog) (Canis familiaris): PLA2G15, Lysosomal phospholipase A and acyltransferase (Q6XPZ3; physiological direction left-to-right; by similarity)
- Mus musculus (Mouse): Pla2g15, Lysosomal phospholipase A and acyltransferase (Q8VEB4; physiological direction left-to-right; by similarity)
- Rattus norvegicus (Rat): Pla2g15, Lysosomal phospholipase A and acyltransferase (Q675A5; physiological direction left-to-right; by similarity)

Literature: PMID:29724779
